Albendazole-2-aminosulfone
KEGG compound C16627

Properties
* Formula: C10H13N3O2S
* Exact mass: 239.0728
* Mol weight: 239.2941

Cross-references
* CAS: 80983-34-2
* PubChem: 51090953
* ChEBI: 80621
* NIKKAJI: J479.890B
